# Plasmodium falciparum plasmepsin V
Class: protein
Family: Peptidases and proteinases (Plasmodium spp.)

Ligands:
WEHI-842 (inhibitor, inhibition; pIC50 9.7; plasmodium falciparum; PMID 26214367)
WEHI-842 (pEC50 7.4; plasmodium falciparum nf54; Giemsa-stained blood film counts: no stage II-V gametocytes were observed; PMID 31851913)
WEHI-842 (plasmodium falciparum nf54; Oocyst count: WEHI-842 demonstrates a dose-dependent inhibitory effect on transmission fitness; PMID 31851913)
WEHI-842 (pEC50 6.4; plasmodium falciparum 3d7; PMID 26214367)